Magnetite Nanoparticles (part 4 of 6)
Mus musculus, Comparative Toxicogenomics Database, MeSH D058185

- [Succimer binds to Magnetite Nanoparticles] which results in decreased expression of MINDY2 mRNA (PMID 21641980)
- [Succimer binds to Magnetite Nanoparticles] which results in decreased expression of MIR17HG mRNA (PMID 21641980)
- [Succimer binds to Magnetite Nanoparticles] which results in decreased expression of MIX23 mRNA (PMID 21641980)
- [Succimer binds to Magnetite Nanoparticles] which results in decreased expression of MKI67 mRNA (PMID 21641980)
- [Succimer binds to Magnetite Nanoparticles] which results in decreased expression of MLLT10 mRNA (PMID 21641980)
- [Succimer co-treated with Magnetite Nanoparticles] results in decreased expression of MLLT10 mRNA (PMID 26378955)
- [Succimer binds to Magnetite Nanoparticles] which results in increased expression of MMP10 mRNA (PMID 21641980)
- [Succimer co-treated with Magnetite Nanoparticles] results in increased expression of MMP10 mRNA (PMID 26378955)
- [Succimer co-treated with Magnetite Nanoparticles] results in increased expression of MMP11 mRNA (PMID 26378955)
- [Magnetite Nanoparticles co-treated with ferric oxide] results in increased expression of MMP12 mRNA (PMID 20540983)
- [Succimer binds to Magnetite Nanoparticles] which results in increased expression of MMP12 mRNA (PMID 21641980)
- [Succimer co-treated with Magnetite Nanoparticles] results in increased expression of MMP12 mRNA (PMID 26378955)
- [Magnetite Nanoparticles co-treated with ferric oxide] results in increased expression of MMP19 mRNA (PMID 20540983)
- [Magnetite Nanoparticles co-treated with ferric oxide] results in increased expression of MMP2 mRNA (PMID 20540983)
- [Magnetite Nanoparticles co-treated with ferric oxide] results in increased expression of MMP23 mRNA (PMID 20540983)
- [Succimer binds to Magnetite Nanoparticles] which results in increased expression of MMP9 mRNA (PMID 21641980)
- [Succimer co-treated with Magnetite Nanoparticles] results in increased expression of MMP9 mRNA (PMID 26378955)
- [Succimer binds to Magnetite Nanoparticles] which results in increased expression of MNDA mRNA (PMID 21641980)
- [Succimer binds to Magnetite Nanoparticles] which results in increased expression of MOCOS mRNA (PMID 21641980)
- [Succimer binds to Magnetite Nanoparticles] which results in decreased expression of MOSPD2 mRNA (PMID 21641980)
- [Succimer binds to Magnetite Nanoparticles] which results in increased expression of MOV10 mRNA (PMID 21641980)
- [Succimer binds to Magnetite Nanoparticles] which results in decreased expression of MRPL50 mRNA (PMID 21641980)
- [Succimer binds to Magnetite Nanoparticles] which results in decreased expression of MRPS6 mRNA (PMID 21641980)
- [Succimer binds to Magnetite Nanoparticles] which results in decreased expression of MS4A6B mRNA (PMID 21641980)
- [Succimer binds to Magnetite Nanoparticles] which results in increased expression of MSGN1 mRNA (PMID 21641980)
- [Succimer binds to Magnetite Nanoparticles] which results in decreased expression of MSH2 mRNA (PMID 21641980)
- [Succimer binds to Magnetite Nanoparticles] which results in increased expression of MSH5 mRNA (PMID 21641980)
- [Succimer binds to Magnetite Nanoparticles] which results in decreased expression of MT1 mRNA (PMID 21641980)
- [Succimer co-treated with Magnetite Nanoparticles] results in decreased expression of MT1 mRNA (PMID 26378955)
- [Succimer co-treated with Magnetite Nanoparticles] results in increased expression of MT1 mRNA (PMID 26378955)
- [Succimer co-treated with Magnetite Nanoparticles] results in decreased expression of MTF2 mRNA (PMID 26378955)
- [Succimer binds to Magnetite Nanoparticles] which results in decreased expression of MTREX mRNA (PMID 21641980)
- [Succimer binds to Magnetite Nanoparticles] which results in decreased expression of MTSS1 mRNA (PMID 21641980)
- [Succimer binds to Magnetite Nanoparticles] which results in decreased expression of MTX3 mRNA (PMID 21641980)
- [Succimer binds to Magnetite Nanoparticles] which results in increased expression of MUC20 mRNA (PMID 21641980)
- [Succimer binds to Magnetite Nanoparticles] which results in increased expression of MUSTN1 mRNA (PMID 21641980)
- [Succimer binds to Magnetite Nanoparticles] which results in decreased expression of MVD mRNA (PMID 21641980)
- [Succimer binds to Magnetite Nanoparticles] which results in decreased expression of MXD4 mRNA (PMID 21641980)
- [Succimer binds to Magnetite Nanoparticles] which results in increased expression of MYC mRNA (PMID 21641980)
- [Succimer co-treated with Magnetite Nanoparticles] affects the expression of MYC mRNA (PMID 26378955)
- [Succimer binds to Magnetite Nanoparticles] which results in increased expression of MYH14 mRNA (PMID 21641980)
- [Succimer co-treated with Magnetite Nanoparticles] results in increased expression of MYLK mRNA (PMID 26378955)
- [Succimer binds to Magnetite Nanoparticles] which results in decreased expression of N4BP2 mRNA (PMID 21641980)
- [Succimer binds to Magnetite Nanoparticles] which results in decreased expression of N4BP2L1 mRNA (PMID 21641980)
- [Succimer binds to Magnetite Nanoparticles] which results in decreased expression of NAA50 mRNA (PMID 21641980)
- [Succimer binds to Magnetite Nanoparticles] which results in increased expression of NABP1 mRNA (PMID 21641980)
- [Succimer binds to Magnetite Nanoparticles] which results in decreased expression of NAV1 mRNA (PMID 21641980)
- [Succimer binds to Magnetite Nanoparticles] which results in decreased expression of NAV2 mRNA (PMID 21641980)
- [Succimer binds to Magnetite Nanoparticles] which results in decreased expression of NBEAL1 mRNA (PMID 21641980)
- [Succimer binds to Magnetite Nanoparticles] which results in decreased expression of NCAPG2 mRNA (PMID 21641980)
- [Succimer co-treated with Magnetite Nanoparticles] results in decreased expression of NCF1 mRNA (PMID 26378955)
- [Succimer binds to Magnetite Nanoparticles] which results in increased expression of NCKAP1 mRNA (PMID 21641980)
- [Succimer binds to Magnetite Nanoparticles] which results in decreased expression of NCL mRNA (PMID 21641980)
- [Succimer binds to Magnetite Nanoparticles] which results in decreased expression of NCOA2 mRNA (PMID 21641980)
- [Succimer binds to Magnetite Nanoparticles] which results in decreased expression of NDC1 mRNA (PMID 21641980)
- [Succimer binds to Magnetite Nanoparticles] which results in decreased expression of NDRG1 mRNA (PMID 21641980)
- [Succimer binds to Magnetite Nanoparticles] which results in decreased expression of NDRG2 mRNA (PMID 21641980)
- [Succimer binds to Magnetite Nanoparticles] which results in decreased expression of NDUFA10 mRNA (PMID 21641980)
- [Succimer binds to Magnetite Nanoparticles] which results in decreased expression of NDUFAB1 mRNA (PMID 21641980)
- [Succimer binds to Magnetite Nanoparticles] which results in decreased expression of NEAT1 mRNA (PMID 21641980)
- [Succimer binds to Magnetite Nanoparticles] which results in increased expression of NECTIN2 mRNA (PMID 21641980)
- [Succimer binds to Magnetite Nanoparticles] which results in decreased expression of NECTIN3 mRNA (PMID 21641980)
- [Succimer binds to Magnetite Nanoparticles] which results in decreased expression of NEMF mRNA (PMID 21641980)
- [Succimer binds to Magnetite Nanoparticles] which results in decreased expression of NFAT5 mRNA (PMID 21641980)
- [Succimer binds to Magnetite Nanoparticles] which results in decreased expression of NFATC3 mRNA (PMID 21641980)
- [Succimer binds to Magnetite Nanoparticles] which results in decreased expression of NFE2L2 mRNA (PMID 21641980)
- [Succimer co-treated with Magnetite Nanoparticles] results in decreased expression of NFE2L2 mRNA (PMID 26378955)
- [Succimer binds to Magnetite Nanoparticles] which results in decreased expression of NFIX mRNA (PMID 21641980)
- [Succimer binds to Magnetite Nanoparticles] which results in increased expression of NFKB1 mRNA (PMID 21641980)
- [Succimer co-treated with Magnetite Nanoparticles] results in increased expression of NFKB1 mRNA (PMID 26378955)
- [Succimer binds to Magnetite Nanoparticles] which results in increased expression of NFKB2 mRNA (PMID 21641980)
- [Succimer binds to Magnetite Nanoparticles] which results in increased expression of NFKBIA mRNA (PMID 21641980)
- [Succimer binds to Magnetite Nanoparticles] which results in increased expression of NFKBIE mRNA (PMID 21641980)
- [Succimer binds to Magnetite Nanoparticles] which results in increased expression of NFKBIZ mRNA (PMID 21641980)
- [Succimer binds to Magnetite Nanoparticles] which results in increased expression of NINJ1 mRNA (PMID 21641980)
- [Succimer co-treated with Magnetite Nanoparticles] results in decreased expression of NKD1 mRNA (PMID 26378955)
- [Succimer binds to Magnetite Nanoparticles] which results in decreased expression of NKTR mRNA (PMID 21641980)
- [Succimer co-treated with Magnetite Nanoparticles] results in decreased expression of NLK mRNA (PMID 26378955)
- [Succimer co-treated with Magnetite Nanoparticles] results in increased expression of NLN mRNA (PMID 26378955)
- [Succimer binds to Magnetite Nanoparticles] which results in decreased expression of NLRP10 mRNA (PMID 21641980)
- [Succimer binds to Magnetite Nanoparticles] which results in increased expression of NLRP3 mRNA (PMID 21641980)
- [Succimer co-treated with Magnetite Nanoparticles] results in increased expression of NLRP3 mRNA (PMID 26378955)
- [Succimer co-treated with Magnetite Nanoparticles] results in decreased expression of NPTX1 mRNA (PMID 26378955)
- [Succimer binds to Magnetite Nanoparticles] which results in increased expression of NPY mRNA (PMID 21641980)
- [Succimer binds to Magnetite Nanoparticles] which results in decreased expression of NR2C2 mRNA (PMID 21641980)
- [Succimer co-treated with Magnetite Nanoparticles] affects the expression of NR2C2 mRNA (PMID 26378955)
- [Succimer co-treated with Magnetite Nanoparticles] results in decreased expression of NR2F2 mRNA (PMID 26378955)
- [Succimer binds to Magnetite Nanoparticles] which results in decreased expression of NR3C1 mRNA (PMID 21641980)
- [Succimer co-treated with Magnetite Nanoparticles] results in decreased expression of NR3C1 mRNA (PMID 26378955)
- [Succimer co-treated with Magnetite Nanoparticles] results in increased expression of NR5A2 mRNA (PMID 26378955)
- [Succimer binds to Magnetite Nanoparticles] which results in decreased expression of NRIP1 mRNA (PMID 21641980)
- [Succimer binds to Magnetite Nanoparticles] which results in decreased expression of NRP1 mRNA (PMID 21641980)
- [Succimer co-treated with Magnetite Nanoparticles] results in decreased expression of NRP1 mRNA (PMID 26378955)
- [Succimer co-treated with Magnetite Nanoparticles] results in increased expression of NRP2 mRNA (PMID 26378955)
- [Succimer co-treated with Magnetite Nanoparticles] results in increased expression of NSD1 mRNA (PMID 26378955)
- [Succimer co-treated with Magnetite Nanoparticles] results in increased expression of NUAK2 mRNA (PMID 26378955)
- [Succimer binds to Magnetite Nanoparticles] which results in decreased expression of NUDT5 mRNA (PMID 21641980)
- [Succimer co-treated with Magnetite Nanoparticles] results in decreased expression of NUDT5 mRNA (PMID 26378955)
- [Succimer binds to Magnetite Nanoparticles] which results in decreased expression of NUPR1 mRNA (PMID 21641980)
- [Succimer binds to Magnetite Nanoparticles] which results in increased expression of OAS1A mRNA (PMID 21641980)
- [Succimer binds to Magnetite Nanoparticles] which results in increased expression of OAS2 mRNA (PMID 21641980)
- [Succimer co-treated with Magnetite Nanoparticles] results in increased expression of OAS2 mRNA (PMID 26378955)
- [Succimer binds to Magnetite Nanoparticles] which results in increased expression of OAS3 mRNA (PMID 21641980)
- [Succimer co-treated with Magnetite Nanoparticles] results in increased expression of OAS3 mRNA (PMID 26378955)
- [Succimer binds to Magnetite Nanoparticles] which results in increased expression of OASL1 mRNA (PMID 21641980)
- [Succimer co-treated with Magnetite Nanoparticles] results in increased expression of OASL2 mRNA (PMID 26378955)
- [Succimer binds to Magnetite Nanoparticles] which results in increased expression of OCSTAMP mRNA (PMID 21641980)
- [Succimer binds to Magnetite Nanoparticles] which results in increased expression of ODC1 mRNA (PMID 21641980)
- [Succimer binds to Magnetite Nanoparticles] which results in decreased expression of OGFRL1 mRNA (PMID 21641980)
- [Succimer binds to Magnetite Nanoparticles] which results in increased expression of OIT3 mRNA (PMID 21641980)
- [Succimer binds to Magnetite Nanoparticles] which results in decreased expression of ORC3 mRNA (PMID 21641980)
- [Succimer binds to Magnetite Nanoparticles] which results in increased expression of OSGIN2 mRNA (PMID 21641980)
- [Succimer co-treated with Magnetite Nanoparticles] results in decreased expression of OTUD4 mRNA (PMID 26378955)
- [Succimer co-treated with Magnetite Nanoparticles] results in increased expression of OVOL2 mRNA (PMID 26378955)
- [Succimer binds to Magnetite Nanoparticles] which results in increased expression of PACRG mRNA (PMID 21641980)
- [Succimer binds to Magnetite Nanoparticles] which results in increased expression of PADI2 mRNA (PMID 21641980)
- [Succimer binds to Magnetite Nanoparticles] which results in decreased expression of PAFAH1B1 mRNA (PMID 21641980)
- [Succimer binds to Magnetite Nanoparticles] which results in decreased expression of PALD1 mRNA (PMID 21641980)
- [Succimer binds to Magnetite Nanoparticles] which results in decreased expression of PALS2 mRNA (PMID 21641980)
- [Succimer binds to Magnetite Nanoparticles] which results in decreased expression of PANK1 mRNA (PMID 21641980)
- [Succimer binds to Magnetite Nanoparticles] which results in increased expression of PARP3 mRNA (PMID 21641980)
- [Succimer co-treated with Magnetite Nanoparticles] results in decreased expression of PATZ1 mRNA (PMID 26378955)
- [Succimer binds to Magnetite Nanoparticles] which results in decreased expression of PCM1 mRNA (PMID 21641980)
- [Succimer binds to Magnetite Nanoparticles] which results in decreased expression of PCMTD1 mRNA (PMID 21641980)
- [Succimer binds to Magnetite Nanoparticles] which results in increased expression of PDCD1 mRNA (PMID 21641980)
- [Succimer binds to Magnetite Nanoparticles] which results in decreased expression of PDCD4 mRNA (PMID 21641980)
- [Succimer binds to Magnetite Nanoparticles] which results in decreased expression of PDCD6IP mRNA (PMID 21641980)
- [Succimer binds to Magnetite Nanoparticles] which results in increased expression of PDE4B mRNA (PMID 21641980)
- [Succimer co-treated with Magnetite Nanoparticles] results in increased expression of PDE4B mRNA (PMID 26378955)
- [Succimer binds to Magnetite Nanoparticles] which results in decreased expression of PDE4DIP mRNA (PMID 21641980)
- [Succimer co-treated with Magnetite Nanoparticles] results in decreased expression of PDE4DIP mRNA (PMID 26378955)
- [Succimer co-treated with Magnetite Nanoparticles] results in increased expression of PDE7A mRNA (PMID 26378955)
- [Succimer co-treated with Magnetite Nanoparticles] results in increased expression of PDE8B mRNA (PMID 26378955)
- [Succimer co-treated with Magnetite Nanoparticles] results in increased expression of PDLIM5 mRNA (PMID 26378955)
- [Succimer co-treated with Magnetite Nanoparticles] results in increased expression of PDLIM7 mRNA (PMID 26378955)
- [Succimer binds to Magnetite Nanoparticles] which results in increased expression of PDPN mRNA (PMID 21641980)
- [Succimer co-treated with Magnetite Nanoparticles] results in increased expression of PDSS1 mRNA (PMID 26378955)
- [Succimer co-treated with Magnetite Nanoparticles] results in increased expression of PF4 mRNA (PMID 26378955)
- [Succimer co-treated with Magnetite Nanoparticles] results in decreased expression of PGGT1B mRNA (PMID 26378955)
- [Succimer binds to Magnetite Nanoparticles] which results in decreased expression of PGM2L1 mRNA (PMID 21641980)
- [Succimer binds to Magnetite Nanoparticles] which results in increased expression of PGM5 mRNA (PMID 21641980)
- [Succimer binds to Magnetite Nanoparticles] which results in decreased expression of PHB2 mRNA (PMID 21641980)
- [Succimer binds to Magnetite Nanoparticles] which results in decreased expression of PHC3 mRNA (PMID 21641980)
- [Succimer co-treated with Magnetite Nanoparticles] results in decreased expression of PHC3 mRNA (PMID 26378955)
- [Succimer co-treated with Magnetite Nanoparticles] results in increased expression of PHF20L1 mRNA (PMID 26378955)
- [Succimer binds to Magnetite Nanoparticles] which results in decreased expression of PHF3 mRNA (PMID 21641980)
- [Succimer co-treated with Magnetite Nanoparticles] results in increased expression of PHF3 mRNA (PMID 26378955)
- [Succimer binds to Magnetite Nanoparticles] which results in decreased expression of PHF6 mRNA (PMID 21641980)
- [Succimer co-treated with Magnetite Nanoparticles] results in decreased expression of PHF6 mRNA (PMID 26378955)
- [Succimer binds to Magnetite Nanoparticles] which results in decreased expression of PHIP mRNA (PMID 21641980)
- [Succimer binds to Magnetite Nanoparticles] which results in increased expression of PHLDA1 mRNA (PMID 21641980)
- [Succimer binds to Magnetite Nanoparticles] which results in decreased expression of PIAS2 mRNA (PMID 21641980)
- [Succimer co-treated with Magnetite Nanoparticles] results in decreased expression of PIAS2 mRNA (PMID 26378955)
- [Succimer binds to Magnetite Nanoparticles] which results in increased expression of PIEZO2 mRNA (PMID 21641980)
- [Succimer binds to Magnetite Nanoparticles] which results in decreased expression of PIK3CA mRNA (PMID 21641980)
- [Succimer binds to Magnetite Nanoparticles] which results in decreased expression of PIK3R1 mRNA (PMID 21641980)
- [Succimer binds to Magnetite Nanoparticles] which results in increased expression of PILRA mRNA (PMID 21641980)
- [Succimer binds to Magnetite Nanoparticles] which results in increased expression of PIM1 mRNA (PMID 21641980)
- [Succimer binds to Magnetite Nanoparticles] which results in decreased expression of PIP4K2A mRNA (PMID 21641980)
- [Succimer binds to Magnetite Nanoparticles] which results in increased expression of PIP5K1B mRNA (PMID 21641980)
- [Succimer binds to Magnetite Nanoparticles] which results in decreased expression of PIRA2 mRNA (PMID 21641980)
- [Succimer binds to Magnetite Nanoparticles] which results in increased expression of PIRA2 mRNA (PMID 21641980)
- [Succimer binds to Magnetite Nanoparticles] which results in increased expression of PIRA6 mRNA (PMID 21641980)
- [Succimer co-treated with Magnetite Nanoparticles] results in increased expression of PITPNM1 mRNA (PMID 26378955)
- [Succimer binds to Magnetite Nanoparticles] which results in decreased expression of PJA2 mRNA (PMID 21641980)
- [Succimer co-treated with Magnetite Nanoparticles] results in decreased expression of PJA2 mRNA (PMID 26378955)
- [Succimer binds to Magnetite Nanoparticles] which results in decreased expression of PKD2 mRNA (PMID 21641980)
- [Succimer co-treated with Magnetite Nanoparticles] results in decreased expression of PKD2 mRNA (PMID 26378955)
- [Succimer co-treated with Magnetite Nanoparticles] results in decreased expression of PKLR mRNA (PMID 26378955)
- [Succimer binds to Magnetite Nanoparticles] which results in increased expression of PLAGL2 mRNA (PMID 21641980)
- [Succimer co-treated with Magnetite Nanoparticles] results in increased expression of PLAGL2 mRNA (PMID 26378955)
- [Succimer binds to Magnetite Nanoparticles] which results in increased expression of PLAU mRNA (PMID 21641980)
- [Succimer binds to Magnetite Nanoparticles] which results in increased expression of PLAUR mRNA (PMID 21641980)
- [Succimer binds to Magnetite Nanoparticles] which results in decreased expression of PLCB4 mRNA (PMID 21641980)
- [Succimer binds to Magnetite Nanoparticles] which results in increased expression of PLD3 mRNA (PMID 21641980)
- [Succimer binds to Magnetite Nanoparticles] which results in increased expression of PLK2 mRNA (PMID 21641980)
- [Succimer binds to Magnetite Nanoparticles] which results in decreased expression of PLK4 mRNA (PMID 21641980)
- [Succimer binds to Magnetite Nanoparticles] which results in increased expression of PLPP3 mRNA (PMID 21641980)
- [Succimer co-treated with Magnetite Nanoparticles] results in increased expression of PLSCR2 mRNA (PMID 26378955)
- [Succimer binds to Magnetite Nanoparticles] which results in decreased expression of PLXDC1 mRNA (PMID 21641980)
- [Succimer binds to Magnetite Nanoparticles] which results in decreased expression of PMEPA1 mRNA (PMID 21641980)
- [Succimer binds to Magnetite Nanoparticles] which results in decreased expression of PMS1 mRNA (PMID 21641980)
- [Succimer binds to Magnetite Nanoparticles] which results in decreased expression of PNISR mRNA (PMID 21641980)
- [Succimer binds to Magnetite Nanoparticles] which results in decreased expression of PNN mRNA (PMID 21641980)
- [Succimer co-treated with Magnetite Nanoparticles] results in decreased expression of PNPLA6 mRNA (PMID 26378955)
- [Succimer binds to Magnetite Nanoparticles] which results in decreased expression of POFUT4 mRNA (PMID 21641980)
- [Succimer binds to Magnetite Nanoparticles] which results in decreased expression of POGLUT3 mRNA (PMID 21641980)
- [Succimer binds to Magnetite Nanoparticles] which results in decreased expression of POLA1 mRNA (PMID 21641980)
- [Succimer co-treated with Magnetite Nanoparticles] results in decreased expression of POLA1 mRNA (PMID 26378955)
- [Succimer co-treated with Magnetite Nanoparticles] results in decreased expression of POLR1A mRNA (PMID 26378955)
- [Succimer binds to Magnetite Nanoparticles] which results in increased expression of POU2F2 mRNA (PMID 21641980)
- [Succimer co-treated with Magnetite Nanoparticles] results in decreased expression of PPARG mRNA (PMID 26378955)
- [Succimer binds to Magnetite Nanoparticles] which results in increased expression of PPFIA3 mRNA (PMID 21641980)
- [Succimer binds to Magnetite Nanoparticles] which results in increased expression of PPFIBP2 mRNA (PMID 21641980)
- [Succimer binds to Magnetite Nanoparticles] which results in decreased expression of PPWD1 mRNA (PMID 21641980)
- [Succimer binds to Magnetite Nanoparticles] which results in decreased expression of PRAM1 mRNA (PMID 21641980)
- [Succimer co-treated with Magnetite Nanoparticles] results in increased expression of PRKAA2 mRNA (PMID 26378955)
- [Succimer co-treated with Magnetite Nanoparticles] results in decreased expression of PRKAR2B mRNA (PMID 26378955)
- [Succimer binds to Magnetite Nanoparticles] which results in increased expression of PROCR mRNA (PMID 21641980)
- [Succimer binds to Magnetite Nanoparticles] which results in decreased expression of PRPF38B mRNA (PMID 21641980)
- [Succimer binds to Magnetite Nanoparticles] which results in decreased expression of PRPF39 mRNA (PMID 21641980)
- [Succimer binds to Magnetite Nanoparticles] which results in decreased expression of PRPF40A mRNA (PMID 21641980)
- [Succimer binds to Magnetite Nanoparticles] which results in decreased expression of PRPF4B mRNA (PMID 21641980)
- [Succimer binds to Magnetite Nanoparticles] which results in decreased expression of PRRC1 mRNA (PMID 21641980)
- [Succimer binds to Magnetite Nanoparticles] which results in increased expression of PRRG4 mRNA (PMID 21641980)
- [Succimer binds to Magnetite Nanoparticles] which results in increased expression of PRRT1 mRNA (PMID 21641980)
- [Succimer binds to Magnetite Nanoparticles] which results in increased expression of PRSS50 mRNA (PMID 21641980)
- [Succimer binds to Magnetite Nanoparticles] which results in decreased expression of PSMA1 mRNA (PMID 21641980)
- [Succimer binds to Magnetite Nanoparticles] which results in increased expression of PTCH2 mRNA (PMID 21641980)
- [Succimer binds to Magnetite Nanoparticles] which results in increased expression of PTGIR mRNA (PMID 21641980)
- [Succimer binds to Magnetite Nanoparticles] which results in decreased expression of PTGS1 mRNA (PMID 21641980)
- [Succimer co-treated with Magnetite Nanoparticles] affects the expression of PTGS1 mRNA (PMID 26378955)
- [Succimer binds to Magnetite Nanoparticles] which results in increased expression of PTGS2 mRNA (PMID 21641980)
- [Succimer co-treated with Magnetite Nanoparticles] results in increased expression of PTGS2 mRNA (PMID 26378955)
- [Succimer binds to Magnetite Nanoparticles] which results in increased expression of PTPN14 mRNA (PMID 21641980)
- [Succimer binds to Magnetite Nanoparticles] which results in decreased expression of PTPN2 mRNA (PMID 21641980)
- [Succimer binds to Magnetite Nanoparticles] which results in increased expression of PTPN22 mRNA (PMID 21641980)
- [Succimer binds to Magnetite Nanoparticles] which results in decreased expression of PTPRC mRNA (PMID 21641980)
- [Succimer binds to Magnetite Nanoparticles] which results in decreased expression of PUS3 mRNA (PMID 21641980)
- [Succimer binds to Magnetite Nanoparticles] which results in decreased expression of PXK mRNA (PMID 21641980)
- [Succimer binds to Magnetite Nanoparticles] which results in increased expression of PXMP4 mRNA (PMID 21641980)
- [Succimer co-treated with Magnetite Nanoparticles] results in increased expression of QPCT mRNA (PMID 26378955)
- [Succimer binds to Magnetite Nanoparticles] which results in decreased expression of QSER1 mRNA (PMID 21641980)
- [Succimer binds to Magnetite Nanoparticles] which results in decreased expression of RAB14 mRNA (PMID 21641980)
- [Succimer binds to Magnetite Nanoparticles] which results in decreased expression of RAD18 mRNA (PMID 21641980)
- [Succimer co-treated with Magnetite Nanoparticles] affects the expression of RAD18 mRNA (PMID 26378955)
- [Succimer binds to Magnetite Nanoparticles] which results in decreased expression of RAD54L mRNA (PMID 21641980)
- [Succimer binds to Magnetite Nanoparticles] which results in decreased expression of RASGRP3 mRNA (PMID 21641980)
- [Succimer co-treated with Magnetite Nanoparticles] results in decreased expression of RASGRP3 mRNA (PMID 26378955)
- [Succimer binds to Magnetite Nanoparticles] which results in decreased expression of RASSF1 mRNA (PMID 21641980)
- [Succimer co-treated with Magnetite Nanoparticles] results in decreased expression of RASSF1 mRNA (PMID 26378955)
- [Succimer binds to Magnetite Nanoparticles] which results in decreased expression of RASSF2 mRNA (PMID 21641980)
- [Succimer binds to Magnetite Nanoparticles] which results in increased expression of RASSF4 mRNA (PMID 21641980)
- [Succimer binds to Magnetite Nanoparticles] which results in increased expression of RASSF8 mRNA (PMID 21641980)
- [Succimer binds to Magnetite Nanoparticles] which results in decreased expression of RBBP4 mRNA (PMID 21641980)
- [Succimer binds to Magnetite Nanoparticles] which results in increased expression of RBBP6 mRNA (PMID 21641980)
- [Succimer co-treated with Magnetite Nanoparticles] results in increased expression of RBBP6 mRNA (PMID 26378955)
- [Succimer binds to Magnetite Nanoparticles] which results in decreased expression of RBBP8 mRNA (PMID 21641980)
